Proposed mechanistic diagram of the multi-faceted, anti-neoplastic effects of GSE against lung cancer
A PILOT STUDY OF A GRAPE SEED PROCYANIDIN EXTRACT FOR LUNG CANCER CHEMOPREVENTION. Jenny T. Mao, et al. Cancer Prev Res (Phila). ;12(8):557-566. PMC7990077, F5

Proposed mechanistic diagram of the multi-faceted, anti-neoplastic effects of GSE against lung cancer. Through downregulating oncomirs miR19-a, -19b, -106b and modulating their respective downstream targets (increases in tumor suppressors PTEN, IGF2R and decrease in activated p-Akt by miR-19a/b; increase in the tumor suppressor P21 by miR-106b), as well as modulating major eicosanoids signaling pathways (decreases in PGE2 and PGI2 due to COX-2 inhibition, while an increase in PTGIS results in an overall increase in PGI2, and an increase in 15-HETE likely due to shunting of the arachidonic acid precursor toward the 15-LOX pathway in the setting of COX-2 inhibition), GSE increases apoptosis, decreases cell proliferation, decreases inflammation, thereby reduces the driving forces of cancerization.

Possible Homo sapiens genes, matched automatically to the figure's text: IGF2, PTGIS, PTEN, IGF2R, MIR17HG
Possible Mus musculus genes, matched automatically to the figure's text: Ptgis, Pten, Igf2r, Mir17hg
